Pathway figure: Phosphoenolpyruvate Carboxylase Identified as a Key Enzyme in Erythrocytic Plasmodium falciparum Carbon Metabolism
Paper: Phosphoenolpyruvate Carboxylase Identified as a Key Enzyme in Erythrocytic Plasmodium falciparum Carbon Metabolism. Janet Storm, et al. PLoS Pathog. 2014 Jan;10(1):e1003876. PMC3894211, F7

Caption: The width of arrows is indicative of the fluxes through the pathways. Glucose used by wild type parasites is phosphorylated into glucose 6-phosphate, which is either catabolised in the glycolytic pathway to generate lactate or is used in the PPP to provide NADPH and 5 and 7-carbon sugars for downstream metabolic processes. During glycolysis, NAD+ reduction and NADH oxidation (blue boxes) are balanced in the complete glycolytic sequence itself, but some metabolites are used in other ways. Glycerol 3-phosphate dehydrogenase and especially MDH, converting OAA (the product of CO2 fixation by PEPC) to malate, play roles in maintenance of redox balance in the cytoplasm (red boxes). Pyruvate is metabolised not only into lactate but is also transferred into the mitochondrion where it is oxidised into acetyl-CoA by a PDH-like dehydrogenase , . Malate is transferred into the mitochondrion via a malate∶α-ketoglutarate (αKG) antiporter and enters TCA metabolism leading to OAA formation in the organelle, this oxidation transfers reducing equivalents into the mtETC (QH2). OAA may leave the mitochondrion, thus completing a parasite-specific form of a malate shuttle, or be converted to citrate as part of canonical TCA metabolism. Deletion of pepc leads to an imbalance in redox metabolism in both cytosol and presumably also mitochondrion. D10Δpepc apparently adapted to this with increased generation of glycerol 3-phosphate with concomitant NADH oxidation, thus compensating partially for the loss of downstream generation of NAD+ through MDH. Increased flux through oxidative PPP is a mechanism for generating NADPH which may be compensating for the reduced flux through TCA metabolism and therefore a reduced generation of NADPH at the IDH step in D10Δpepc(purple boxes). The reduction in flux to lactate in D10Δpepc reflects the severely reduced growth phenotype of D10Δpepc. The flux from glutamine via glutamate to α-ketoglutarate and, within the mitochondrion, to succinate and, at an apparently lower flux, to fumarate and malate is shown, with α-ketoglutarate as an additional entry point into TCA metabolism. The flux through these metabolites is lower in D10Δpepc compared with D10, reflecting the general growth defect of D10Δpepc and also its reduced consumption of glutamine, although the pathway in which the carbon skeleton is incorporated is not dramatically affected.
